MNXR173402: R06253

Reaction: GD1a (MNXM1105969) + H2O (WATER) = N-acetyl-beta-neuraminate (MNXM1106047) + GM1 (MNXM727104)
Not balanced or not checked.
EC numbers: 3.2.1.18 (exo-alpha-sialidase)

The same reaction in each source database:
- ModelSEED rxn15488 (R06253): GM1 + N-Acetyl-beta-neuraminate = H2O + GD1a
